Rab1-GTP-p115 complex
Rattus norvegicus, CORUM

The authors demonstrated that Rab1-GTP interacts with two different tethering factors - p115 and the GM130 complex.

Functions: ER to Golgi vesicle-mediated transport; membrane budding; vesicle organization; vesicle fusion; Golgi apparatus
Purification: pull down
Reference: PMID 11285137

Subunits (2):
- Uso1 (USO1 vesicle transport factor): General vesicular transport factor p115
- Rab1a (RAB1A, member RAS oncogene family): Ras-related protein Rab-1A
